A KEGG ortholog group

## Reactions catalysed
Geranyl diphosphate + 2,4-Dihydroxy-6-pentylbenzoate <=> Diphosphate + Cannabigerolate (R10176)

## Pathways
Biosynthesis of various plant secondary metabolites (map00999)
Metabolic pathways (map01100)
Biosynthesis of secondary metabolites (map01110)

## Modules
Cannabidiol biosynthesis, malonyl-CoA => cannabidiol/dronabinol (M00894)

## Functional classification
Enzymes > 2. Transferases > 2.5  Transferring alkyl or aryl groups, other than methyl groups > 2.5.1  Transferring alkyl or aryl groups, other than methyl groups (only sub-subclass identified to date) > 2.5.1.102  this ortholog

The ortholog described above: geranyl-pyrophosphate---olivetolic acid geranyltransferase
KEGG ortholog K27602
Symbol: PT4
EC: 2.5.1.102

## References
Luo X et al. Complete biosynthesis of cannabinoids and their unnatural analogues in yeast. Nature 567:123-126 (2019) doi:10.1038/s41586-019-0978-9
